butafenacil
Danio rerio, Comparative Toxicogenomics Database, MeSH C487162

Effects on cell and tissue processes:
- butafenacil results in increased negative regulation of hemoglobin biosynthetic process, in Embryo, Nonmammalian (PMID 30157643)
